SBML model, repository matthiaskoenig/sbmlutils: hh200x50_Katp.ode

XPP model
This model was converted from XPP ode format to SBML using sbmlutils-0.1.5a6.
# hh200x50_Katp.ode # Neurotox Res (2009) 15:71-81 # 200 e and 50 I HH equations # random applied current, random conductances # to get it started, just set the excitatory synapses # to some random values between 0 and 1 # you will get persistent activity. # here are the HH functions # K(ATP) channel was inserted into the model.
am(v)=phi*.1*(v+40)/(1-exp(-(v+40)/10)) bm(v)=phi*0.108*exp(-v/18) ah(v)=phi*0.0027*exp(-v/20) bh(v)=phi*1/(1+exp(-(v+35)/10)) an(v)=(1/Kan)*phi*.01*(v+55)/(1-exp(-(v+55)/10)) bn(v)=(1/Kan)*phi*0.0555*exp(-v/80) par phi=1,Kan=1 poatp = 0.8/(1+(iatp/0.023)^2)
# Stimulus protocol # param period=20, iStim_mag=10, iStim_beg=5, iStim_dur=2 # i_Stim= iStim_mag * heav(mod(t,period)-iStim_beg) * heav(iStim_beg+iStim_dur-mod(t,period)) par i_Stim=10 par tstim=100 par init_atp=0.1 final_atp=0.3 iatp=if(t<tstim)then(init_atp)else(final_atp)
# this is the current for each cell ihh(v,m,h,n)=gna*h*(v-vna)*m^3+gk*(v-vk)*n^4+gl*(v-vl)+gkatp*natp*poatp*(v-vk) # synaptic onset parameters # s' = a(vpre)(1-s)-s/tau ae(x)=ae0/(1+exp(-x/5)) ai(x)=ai0/(1+exp(-x/5)) par ae0=4,ai0=1
# dont recompute the random tables every time a parameter is changed @ autoeval=0
# random synapses - 20 % connectivity table wee % 40000 0 39999 ran(1)<.02 table wei % 10000 0 9999 ran(1)<.02 table wie % 10000 0 9999 ran(1)<.02 table wii % 2500 0 2499 ran(1)<.02 # multiply synapses by weights special see=mmult(200,200,wee,se0) special sei=mmult(200,50,wei,se0) special sie=mmult(50,200,wie,si0) special sii=mmult(50,50,wii,si0) # random currents applied to each cell table r_e % 200 0 199 ran(1)-.5 table r_i % 50 0 49 ran(1)-.5
# parameters par taue=4,taui=10 par vna=50 vk=-77 vl=-54.4 gna=120 gk=36 gl=0.3 par ie0=15, ie1=0 par ii0=0,ii1=0 par gee=0.1, gie=0.1, gii=0.1, gei=0.1 par eex=0, ein=-75 par gkatp=0.082, natp=50
# finally the ODEs ve[0..199]'=ie0+ie1*r_e([j])-ihh(ve[j],me[j],he[j],ne[j])-gee*see([j])*(ve[j]-eex)-gie*sie([j])*(ve[j]-ein) vi[0..49]'=ii0+ii1*r_i([j])-ihh(vi[j],mi[j],hi[j],ni[j])-gei*sei([j])*(vi[j]-eex)-gii*sii([j])*(vi[j]-ein) # synapses... se[0..199]'=-se[j]/taue+ae(ve[j])*(1-se[j]) si[0..49]'=-si[j]/taui+ai(vi[j])*(1-si[j]) # gating variables me[0..199]'=am(ve[j])*(1-me[j])-bm(ve[j])*me[j] he[0..199]'=ah(ve[j])*(1-he[j])-bh(ve[j])*he[j] ne[0..199]'=an(ve[j])*(1-ne[j])-bn(ve[j])*ne[j] mi[0..49]'=am(vi[j])*(1-mi[j])-bm(vi[j])*mi[j] hi[0..49]'=ah(vi[j])*(1-hi[j])-bh(vi[j])*hi[j] ni[0..49]'=an(vi[j])*(1-ni[j])-bn(vi[j])*ni[j] # initial data init ve[0..199]=-75 init vi[0..49]=-75 # some numerical settings @ total=200,meth=euler,nout=10,dt=.01 @ xlo=0, xhi=200, yhi=40, ylo=-90 done
This file has been produced by sbmlutils.
Copyright © 2017 Matthias Koenig
Redistribution and use of any part of this model, with or without modification, are permitted provided that the following conditions are met:
Redistributions of this SBML file must retain the above copyright notice, this list of conditions and the following disclaimer.
Redistributions in a different form must reproduce the above copyright notice, this list of conditions and the following disclaimer in the documentation and/or other materials provided with the distribution.


Rules and equations
- (variable not named in the file) = phi * 0.1 * (v + 40) / (1 - exp((-(v + 40)) / 10))
- (variable not named in the file) = phi * 0.108 * exp((-v) / 18)
- (variable not named in the file) = phi * 0.0027 * exp((-v) / 20)
- (variable not named in the file) = phi * 1 / (1 + exp((-(v + 35)) / 10))
- (variable not named in the file) = 1 / Kan * phi * 0.01 * (v + 55) / (1 - exp((-(v + 55)) / 10))
- (variable not named in the file) = 1 / Kan * phi * 0.0555 * exp((-v) / 80)
- poatp = 0.8 / (1 + (iatp / 0.023)^2)
- iatp = 
- (variable not named in the file) = gna * h * (v - vna) * m^3 + gk * (v - vk) * n^4 + gl * (v - vl) + gkatp * natp * poatp * (v - vk)
- (variable not named in the file) = ae0 / (1 + exp((-x) / 5))
- (variable not named in the file) = ai0 / (1 + exp((-x) / 5))

Functions
- max(x, y) = {x if x > y; otherwise y}
- min(x, y) = {x if x < y; otherwise y}
- heav(x) = {0 if x < 0; 1 if x > 0}

Parameters
phi = 1; Kan = 1; i_Stim = 10; tstim = 100; init_atp = 0.1; final_atp = 0.3; ae0 = 4; ai0 = 1; taue = 4; taui = 10; vna = 50; vk = -77
vl = -54.4; gna = 120; gk = 36; gl = 0.3; ie0 = 15; ie1 = 0; ii0 = 0; ii1 = 0; gee = 0.1; gie = 0.1; gii = 0.1; gei = 0.1
eex = 0; ein = -75; gkatp = 0.082; natp = 50